Mutation-activated GNAS to ACTH-cortisol signaling pathway
KEGG network element N00321, Homo sapiens
Type: Variant

Definition
GNAS* -> ADCY -> cAMP -> PKA -> (NR5A1,NR4A1,SP1,PBX1,CREB) => (STAR,CYP11B1) -> Cortisol

Steps
(1) GNAS* activates ADCY (ADCY1, ADCY2, ADCY3, ADCY4, ADCY5, ADCY6, ADCY7, ADCY8, ADCY9).
(2) ADCY leads to cAMP (3', 5'-Cyclic AMP).
(3) cAMP activates PKA (PRKACA+PRKACB+PRKACG).
(4) PKA activates (NR5A1,NR4A1,SP1,PBX1,CREB) (NR5A1, NR4A1, SP1, PBX1, CREB3, CREB1, ATF2, ATF6B, CREB3L4, ATF4, CREB3L2, CREB3L3, CREB3L1, CREB5).
(5) (NR5A1,NR4A1,SP1,PBX1,CREB) induces expression of (STAR,CYP11B1).
(6) (STAR,CYP11B1) leads to Cortisol.

Variants
  2778v1 (GNAS*)  GNAS activating mutation

Metabolites
  3',5'-Cyclic AMP (C00575)
  Cortisol (C00735)

Genes
  GNAS; GNAS complex locus (GeneID 2778)
  ADCY1; adenylate cyclase 1 (GeneID 107)
  ADCY2; adenylate cyclase 2 (GeneID 108)
  ADCY3; adenylate cyclase 3 (GeneID 109)
  ADCY4; adenylate cyclase 4 (GeneID 196883)
  ADCY5; adenylate cyclase 5 (GeneID 111)
  ADCY6; adenylate cyclase 6 (GeneID 112)
  ADCY7; adenylate cyclase 7 (GeneID 113)
  ADCY8; adenylate cyclase 8 (GeneID 114)
  ADCY9; adenylate cyclase 9 (GeneID 115)
  PRKACA; protein kinase cAMP-activated catalytic subunit alpha (GeneID 5566)
  PRKACB; protein kinase cAMP-activated catalytic subunit beta (GeneID 5567)
  PRKACG; protein kinase cAMP-activated catalytic subunit gamma (GeneID 5568)
  NR5A1; nuclear receptor subfamily 5 group A member 1 (GeneID 2516)
  NR4A1; nuclear receptor subfamily 4 group A member 1 (GeneID 3164)
  SP1; Sp1 transcription factor (GeneID 6667)
  PBX1; PBX homeobox 1 (GeneID 5087)
  CREB3; cAMP responsive element binding protein 3 (GeneID 10488)
  CREB1; cAMP responsive element binding protein 1 (GeneID 1385)
  ATF2; activating transcription factor 2 (GeneID 1386)
  ATF6B; activating transcription factor 6 beta (GeneID 1388)
  CREB3L4; cAMP responsive element binding protein 3 like 4 (GeneID 148327)
  ATF4; activating transcription factor 4 (GeneID 468)
  CREB3L2; cAMP responsive element binding protein 3 like 2 (GeneID 64764)
  CREB3L3; cAMP responsive element binding protein 3 like 3 (GeneID 84699)
  CREB3L1; cAMP responsive element binding protein 3 like 1 (GeneID 90993)
  CREB5; cAMP responsive element binding protein 5 (GeneID 9586)
  STAR; steroidogenic acute regulatory protein (GeneID 6770)
  CYP11B1; cytochrome P450 family 11 subfamily B member 1 (GeneID 1584)

Network maps
  Cushing syndrome (nt06360)

Pathways
  Cushing syndrome (hsa04934)

Diseases
  Cushing syndrome (H01431)
  Bilateral macronodular adrenal hyperplasia (H02049)

References
  Sato Y et al. Recurrent somatic mutations underlie corticotropin-independent Cushing's syndrome. Science 344:917-20 (2014) doi:10.1126/science.1252328
  Lacroix A et al. Cushing's syndrome. Lancet 386:913-27 (2015) doi:10.1016/S0140-6736(14)61375-1
  Duan K et al. Clinicopathological correlates of adrenal Cushing's syndrome. J Clin Pathol 68:175-86 (2015) doi:10.1136/jclinpath-2014-202612
